The Transcriptional Response of Cryptococcus neoformans to Ingestion by Acanthamoeba castellanii and Macrophages Provides Insights into the Evolutionary Adaptation to the Mammalian Host
The Transcriptional Response of Cryptococcus neoformans to Ingestion by Acanthamoeba castellanii and Macrophages Provides Insights into the Evolutionary Adaptation to the Mammalian Host. Lorena da S. Derengowski, et al. Eukaryot Cell. 2013 May;12(5):761-774. PMC3647765, F4

C. neoformans reprogramming of carbon metabolism in response to phagocytosis by amoeba and macrophages. The metabolic pathway scheme shows the differential modulation of several transcripts of enzymes active in gluconeogenesis, glyoxylate cycle, and β-oxidation after C. neoformans internalization by amoebae (A) and macrophages (M).

Possible Homo sapiens genes, matched automatically to the figure's text: IGKV2-24, ACY1, TUSC3, CBX2, IGKV2-26, TNFAIP3, IGKV1-27
